EC 3.5.1.26, N4-(beta-N-acetylglucosaminyl)-L-asparaginase (SABIO-RK enzyme)
Other names: N4-(beta-N-acetyl-D-glucosaminyl)-L-asparagine amidohydrolase; aspartylglucosylamine deaspartylase; aspartylglucosylaminase; aspartylglucosaminidase; aspartylglycosylamine amidohydrolase; N-aspartyl-beta-glucosaminidase; glucosylamidase; beta-aspartylglucosylamine amidohydrolase; 4-N-(beta-N-acetyl-D-glucosaminyl)-L-asparagine amidohydrolase
Class: Hydrolases > Acting on carbon-nitrogen bonds, other than peptide bonds > In linear amides

Reactions measured:
- H2O + L-Asparagine <-> L-Aspartate + NH3
- H2O + N4-(Acetyl-beta-D-glucosaminyl)asparagine <-> L-Asparagine + N-Acetyl-D-glucosamine
- H2O + N4-(Acetyl-beta-D-glucosaminyl)asparagine <-> L-Aspartate + N-Acetyl-beta-D-glucosaminylamine
- H2O + Aspartic acid-beta-4-nitroanilide <-> L-Aspartate + 4-Nitroaniline